Pathway: (R)-pantothenate biosynthesis
Organism: Stenotrophomonas maltophilia (strain K279a)

Class: Cofactor biosynthesis

Sub-pathway: (R)-pantoate from 3-methyl-2-oxobutanoate
Step 1 of 2: 3-methyl-2-oxobutanoate hydroxymethyltransferase, gene panB (Smlt1779), UniProt B2FL67, EC 2.1.2.11
  (6R)-5,10-methylene-5,6,7,8-tetrahydrofolate + 3-methyl-2-oxobutanoate + H2O = 2-dehydropantoate + (6S)-5,6,7,8-tetrahydrofolate [RHEA:11824]
  Cofactors: Mg(2+)
  Location: Cytoplasm
  Evidence for the pathway: by sequence model

Sub-pathway: beta-alanine from L-aspartate
Step 1 of 1: Aspartate 1-decarboxylase, gene panD (Smlt1782), UniProt B2FL70, EC 4.1.1.11
  L-aspartate + H(+) = beta-alanine + CO2 [RHEA:19497]
  Cofactors: pyruvate
  Location: Cytoplasm
  Function: Catalyzes the pyruvoyl-dependent decarboxylation of aspartate to produce beta-alanine.
  Evidence for the pathway: by sequence model

Sub-pathway: (R)-pantothenate from (R)-pantoate and beta-alanine
Step 1 of 1: Pantothenate synthetase, gene panC (Smlt1780), UniProt B2FL68, EC 6.3.2.1
  (R)-pantoate + beta-alanine + ATP = (R)-pantothenate + AMP + diphosphate + H(+) [RHEA:10912]
  Location: Cytoplasm
  Function: Catalyzes the condensation of pantoate with beta-alanine in an ATP-dependent reaction via a pantoyl-adenylate intermediate.
  Evidence for the pathway: by sequence model
